Regulon: CcpA regulon
Species: Clostridium botulinum A str. ATCC 3502
Database: RegPrecise 3
Biological process: Carbohydrate metabolism
Effector: HPr, phosphocarrier protein
Regulator family: LacI
Regulator locus tag: CBO0100
Regulog: CcpA - Clostridia-1
Regulator type: Transcription factor
Regulation mode: repressor (activator)
Size: 51 genes in 40 operons
Method: comparative genomics reconstruction; positions are relative to the first gene's start codon

Regulated operons:
- glvC. Site: ATGTAAACATTTTAAT at -161 (score 4.7). Genes: glvC (CBO0277): PTS system, maltose-specific IIBC component (EC 2.7.1.69).
- aroF-aroA. Site: ATTTAAAAGTTTAAAA at -101 (score 4.5). Genes: aroF (CBO1472): 2-keto-3-deoxy-D-arabino-heptulosonate-7-phosphate synthase I beta (EC 2.5.1.54); aroA (CBO1473): 5-enolpyruvylshikimate-3-phosphate synthase (EC 2.5.1.19).
- niaX. Site: ATTTAAATAATTTAAT at -207 (score 4.3). Genes: niaX (CBO2620): Substrate-specific component NiaX of predicted niacin ECF transporter.
- spoIVB. Site: ATGTAAATATTTTTTT at -168 (score 4.4). Genes: spoIVB (CBO1873): Stage IV sporulation protein B.
- clpB. Sites: TTGAAAATATTTAAAT at -76 (score 4.6); ATAAAAAAATTAAAAA at -52 (score 4.1). Genes: clpB (CBO0409): ATP-dependent chaperone ClpB.
- murD. Site: TTTAAAATGTTTTATA at -73 (score 4.5). Genes: murD (CBO3516): UDP-N-acetylmuramoylalanine--D-glutamate ligase (EC 6.3.2.9).
- licT. Site: AAGAAATAATTATAAT at 58 (score 4). Genes: licT (CBO0654): Beta-glucoside bgl operon antiterminator, BglG family.
- glpP. Site: ATTAAAAAATTAATAT at -33 (score 4.2). Genes: glpP (CBO2768): Glycerol uptake operon antiterminator regulatory protein.
- glpK. Site: TTTTAAAAGATTATTT at -77 (score 4.3). Genes: glpK (CBO2784): Glycerol kinase (EC 2.7.1.30).
- glpF. Site: TTGAAAACGTAAACAA at -150 (score 4.3). Genes: glpF (CBO2785): Glycerol uptake facilitator protein.
- gldA-dak. Sites: ATGTAAACGATATTAC at -70 (score 3.9); AATAAAAATATTTTTA at -36 (score 3.9). Genes: gldA (CBO0976): Glycerol dehydrogenase (EC 1.1.1.6); dak (CBO0975): Dihydroxyacetone kinase, ATP-dependent (EC 2.7.1.29) / FAD-AMP lyase (cyclizing) (EC 4.6.1.15).
- gamP. Site: TTGAAAAATATTTTAA at 0 (score 4.4). Genes: gamP (CBO2754): PTS system, predicted glucoseamine-specific IICBA component.
- aspC1. Sites: ATATAAAAAATTATAT at -224 (score 4.1); ATGAAAAATATTTAAA at -94 (score 4.5); ATGTTAAAGATAATAA at -50 (score 4.1). Genes: aspC1 (CBO1014): Biosynthetic Aromatic amino acid aminotransferase alpha (EC 2.6.1.57).
- CBO1816. Site: TATTAAATATTTAAAT at -32 (score 4.1). Genes: CBO1816: Predicted N-acetylglucosaminyltransferase (EC 2.4.1.-).
- arcD. Sites: AAAAAAACATTTTATA at -219 (score 4.1); TTAAAAATGTATTTAT at -145 (score 4.1); ATGAAAATTTTTTATT at -67 (score 4.5). Genes: arcD (CBO0529): Putative arginine/ornithine antiporter.
- pykA. Sites: TAGTAAATTTTTAAAT at -189 (score 4.2); TTGAAAAAATTTTATA at -104 (score 4.5). Genes: pykA (CBO3312): Pyruvate carboxyl transferase (EC 6.4.1.1).
- yjiM-yjiM. Site: ATGAAATAGATTTAAT at -85 (score 4.5). Genes: yjiM (CBO3245): 2-hydroxyglutaryl-CoA dehydratase, beta subunit family protein; yjiM (CBO3244): 2-hydroxyglutaryl-CoA dehydratase, beta subunit family protein.
- ygeW-ygfK-CBO2883-ygeY. Site: ATTAAAATGATAAATT at -208 (score 4.3). Genes: ygeW (CBO2885): Putative ornithine carbamoyltransferase (EC 2.1.3.3); ygfK (CBO2884): Glutamate synthase [NADPH] small chain (EC 1.4.1.13); CBO2883: Putative deaminase; ygeY (CBO2882): Putative deacetylase.
- CBO2472. Site: ATGAAAAATTTTACAA at -33 (score 4.6). Genes: CBO2472: Glutamate/gamma-aminobutyrate antiporter.
- ytxC. Site: TTGAAAAAAATTTCAA at -108 (score 4.5). Genes: ytxC (CBO3139): Putative sporulation protein YtxC.
- CBO2572. Site: TTGAAAATAATTAAAT at -49 (score 4.6). Genes: CBO2572: Malate permease.
- ltaE. Site: ATGCAAACTTTTTTAT at -52 (score 4.2). Genes: ltaE (CBO2233): Low-specificity L-threonine aldolase (EC 4.1.2.5).
- CBO2288. Site: TAGAAAATTTTTAATA at -133 (score 4.1). Genes: CBO2288: Metal-dependent hydrolase of the beta-lactamase superfamily II.
- cggR-gapC. Site: TTGAAAAATTTTAAAA at -125 (score 4.5). Genes: cggR (CBO0225): Central glycolytic genes regulator; gapC (CBO0226): NAD-dependent glyceraldehyde-3-phosphate dehydrogenase (EC 1.2.1.12).
- rny. Site: ATGAAAAAATATATAA at -208 (score 4.1). Genes: rny (CBO2404): Ribonuclease Y.
- ptnD. Site: TATCAAATGTTTTAAA at -279 (score 3.9). Genes: ptnD (CBO2845): PTS system, mannose-specific IID component (EC 2.7.1.69).
- pagL-glcB. Sites: TAGAAAAAGATATTAA at -219 (score 4.3); TTGATAATGATTAAAT at -79 (score 4.5). Genes: pagL (CBO0267): Phospho-alpha-glucosidase (EC 3.2.1.122); glcB (CBO0268): PTS system, maltose and glucose-specific IICBA component (EC 2.7.1.69).
- CBO0270-CBO0269. Sites: ATTAAAAAATTATTTT at -232 (score 4.1); TTGAAAAAAATTATAT at -174 (score 4.5). Genes: CBO0270: Transcription regulator, RpiR family; CBO0269: Transcription regulator, RpiR family.
- mepA. Site: TAGAAAAATTTATAAA at -139 (score 4.1). Genes: mepA (CBO2780): Multi antimicrobial extrusion protein (Na(+)/drug antiporter), MATE family.
- CBO0522. Site: ATTTAAAAAATATAAA at -83 (score 4.1). Genes: CBO0522: Metal-dependent hydrolase of the beta-lactamase superfamily II.
- CBO1090. Sites: AATTAAAAGATATAAT at -154 (score 4.2); AGGAAAAAAATATTAT at -131 (score 4); ATATAAATTATTAAAA at -87 (score 4). Genes: CBO1090: Hypothetical protein.
- tal. Sites: ATAAAAATTTTAAAAT at -219 (score 4.1); GAGAAAACGTTATAAA at -175 (score 4). Genes: tal (CBO1292): Transaldolase (EC 2.2.1.2).
- glcA-CBO1006. Sites: ATAAAAAAAATTTTTA at -177 (score 4.1); TTGAAAACGTTATAAT at -149 (score 4.8). Genes: glcA (CBO1005): L-lactate permease; CBO1006: Predicted uronate isomerase.
- lrgA-lrgB. Site: ATGAAAAAGTAATAAA at -63 (score 4.3). Genes: lrgA (CBO0324): Antiholin-like protein LrgA; lrgB (CBO0325): LrgA-associated membrane protein LrgB.
- CBO0513. Site: TAAAAAATGTTAAATT at -122 (score 4). Genes: CBO0513: Transcriptional regulator, GntR family.
- CAC2689. Site: CTGAAAATATTAATAT at -106 (score 3.9). Genes: CAC2689 (CBO1767): Hypothetical protein.
- nifJ2. Site: TTTAAAATGATTTTTA at -191 (score 4.3). Genes: nifJ2 (CBO2760): Pyruvate-flavodoxin oxidoreductase (EC 1.2.7.-).
- agaY. Site: TTAAAAAATATATAAA at -154 (score 4). Genes: agaY (CBO0193): Tagatose-1,6-bisphosphate aldolase GatY (EC 4.1.2.-).
- glvA. Site: ATGAAAATAAATACAA at -42 (score 4.1). Genes: glvA (CBO0278): Maltose-6'-phosphate glucosidase (EC 3.2.1.122).
- mutT1. Site: AAAAAAATTATTTTAT at -42 (score 3.9). Genes: mutT1 (CBO2085): Mutator mutT protein (7,8-dihydro-8-oxoguanine-triphosphatase) (EC 3.6.1.-).
